The production of BH4 within the DRG plays a critical role in pain signaling
GCH1, BH4 and Pain. Alban Latremoliere, et al. Curr Pharm Biotechnol. ;12(10):1728-1741. PMC4469332, F3

The production of BH4 within the DRG plays a critical role in pain signaling. In basal states (A), the de novo synthesis pathway exhibits weak activity and BH4 levels are relatively low but physiologically normal. Here the recycling pathway plays an important role in maintaining adequate levels of BH4. After peripheral nerve injury (B), there is a major upregulation of GCH1 mRNA, protein and consequent enzyme activity and an increase in SPR and QDPR levels but to a lesser extent, which results in very high levels of BH4. In chronic inflammatory states (C), the protein levels of these enzymes are not increased, but there is nonetheless an overproduction of BH4 in the DRG caused by an increase of enzyme activity. Therapeutic strategies that block the de novo synthesis pathway but not the recycling pathway (D) in the peripheral nervous system should allow a reduction of BH4 to non-pathological levels.

Automatic matches of the figure's words to Homo sapiens gene names (unchecked): GCH1, SPR, QDPR
